Compound: 2-O-Caffeoylglucarate
KEGG compound C03062

## Properties
  Formula: C15H16O11
  Exact mass: 372.0693
  Mol weight: 372.28

## Reactions
  Chlorogenate + D-Glucarate <=> Quinate + 2-O-Caffeoylglucarate (R02998, EC 2.3.1.98)

## Cross-references
  PubChem: 5962
  NIKKAJI: J2.740.499E
